References for The Bacterial Microcompartment Shell/Pore-forming Protein-4 (BMC-SP4) Family (TC 1.S.4)
============================================================

Thompson, M.C., N.M. Wheatley, J. Jorda, M.R. Sawaya, S.D. Gidaniyan, H. Ahmed, Z. Yang, K.N. McCarty, J.P. Whitelegge, and T.O. Yeates. (2014). Identification of a unique Fe-S cluster binding site in a glycyl-radical type microcompartment shell protein. J. Mol. Biol. 426: 3287-3304.